Automatic matches of the figure's words to Homo sapiens gene names (unchecked): GABPA, NFE2L2, KEAP1, IFNA1, ERVK-8, ERVK-10, ERVK-9, ERVK-21, ERVK-18, ERVK-25, ERVK-24, ERVK-19, HMOX1

Caption: Graphic representation of antiviral action of (E)-guggulsterone in DENV replication. (E)-guggulsterone effectively inhibits DENV replication through the Nrf2/HO-1 signaling pathway, blocks DENV NS2B/NS3 protease activity by stimulating the antiviral IFN response, and delays DENV-induced lethality of ICR suckling mice.
Paper: (E)-Guggulsterone Inhibits Dengue Virus Replication by Upregulating Antiviral Interferon Responses through the Induction of Heme Oxygenase-1 Expression. Wei-Chun Chen, et al. Viruses. 2021 Apr;13(4):712. PMC8074380, F8
Pathway figure: (E)-Guggulsterone Inhibits Dengue Virus Replication by Upregulating Antiviral Interferon Responses through the Induction of Heme Oxygenase-1 Expression
